Dianteisoheptadecanoylphosphatidylglycerol (cpd15723) in ModelSEED biochemistry

formula C40H78O10P, charge -1, mass 749.0

Formed in:
- H2O + Dianteisoheptadecanoylphosphatidylglycerophosphate <=> Phosphate + H+ + Dianteisoheptadecanoylphosphatidylglycerol (rxn10266, EC 3.1.3.27)
Consumed in:
- 0.01816 phosphatidylethanolamine ditetradecanoyl + 0.07327 phosphatidylethanolamine dihexadecanoyl + 0.02483 phosphatidylethanolamine dioctadecanoyl + 0.005699 Phosphatidylglycerol ditetradecanoyl + 0.02308 Phosphatidylglycerol dihexadecanoyl + 0.007846 Phosphatidylglycerol dioctadecanoyl + 0.05369 Diisoheptadecanoylphosphatidylethanolamine + 0.1262 Dianteisoheptadecanoylphosphatidylethanolamine + 0.008684 Diisotetradecanoylphosphatidylethanolamine + 0.1459 Diisopentadecanoylphosphatidylethanolamine + 0.2473 Dianteisopentadecanoylphosphatidylethanolamine + 0.0341 Diisohexadecanoylphosphatidylethanolamine + 0.008709 Triglucosyl-1,2 dipalmitoylglycerol + 0.002095 Triglucosyl-1,2 dimyristoylglycerol + 0.003029 Triglucosyl-1,2 distearoylglycerol + 0.006468 Triglucosyl-1,2 diisoheptadecanoylglycerol + 0.0152 Triglucosyl-1,2 dianteisoheptadecanoylglycerol + 0.001002 Triglucosyl-1,2 diisotetradecanoylglycerol + 0.0171 Triglucosyl-1,2 diisopentadecanoylglycerol + 0.02897 Triglucosyl-1,2 dianteisopentadecanoylglycerol + 0.004053 Triglucosyl-1,2 diisohexadecanoylglycerol + 0.01694 Diisoheptadecanoylphosphatidylglycerol + 0.03982 Dianteisoheptadecanoylphosphatidylglycerol + 0.002726 Diisotetradecanoylphosphatidylglycerol + 0.04589 Diisopentadecanoylphosphatidylglycerol + 0.07776 Dianteisopentadecanoylphosphatidylglycerol + 0.01074 Diisohexadecanoylphosphatidylglycerol + 0.01447 Diglucosyl-1,2 dipalmitoylglycerol + 0.003517 Diglucosyl-1,2 dimyristoylglycerol + 0.004989 Diglucosyl-1,2 distearoylglycerol + 0.0107 Diglucosyl-1,2 diisoheptadecanoylglycerol + 0.02515 Diglucosyl-1,2 dianteisoheptadecanoylglycerol + 0.001682 Diglucosyl-1,2 diisotetradecanoylglycerol + 0.02855 Diglucosyl-1,2 diisopentadecanoylglycerol + 0.04838 Diglucosyl-1,2 dianteisopentadecanoylglycerol + 0.006735 Diglucosyl-1,2 diisohexadecanoylglycerol + 0.01119 Monoglucosyl-1,2 dipalmitoylglycerol + 0.00276 Monoglucosyl-1,2 dimyristoylglycerol + 0.003807 Monoglucosyl-1,2 distearoylglycerol + 0.008216 Monoglucosyl-1,2 diisoheptadecanoylglycerol + 0.01931 Monoglucosyl-1,2 dianteisoheptadecanoylglycerol + 0.00132 Monoglucosyl-1,2 diisotetradecanoylglycerol + 0.02224 Monoglucosyl-1,2 diisopentadecanoylglycerol + 0.03768 Monoglucosyl-1,2 dianteisopentadecanoylglycerol + 0.005208 Monoglucosyl-1,2 diisohexadecanoylglycerol + 0.002845 Palmitoyllysylphophatidylglycerol + 0.0006934 Myristoyllysylphophatidylglycerol + 0.0009777 Stearoyllysylphophatidylglycerol + 0.0021 Isoheptadecanoyllysylphophatidylglycerol + 0.004935 Anteisoheptadecanoyllysylphophatidylglycerol + 0.0003316 Isotetradecanoyllysylphophatidylglycerol + 0.005621 Isopentadecanoyllysylphophatidylglycerol + 0.009523 Anteisopentadecanoyllysylphophatidylglycerol + 0.001324 Isohexadecanoyllysylphophatidylglycerol + 0.0005977 Palmitoylcardiolipin (B. subtilis) + 0.0001484 Myristoylcardiolipin (B. subtilis) + 0.0002022 Stearoylcardiolipin (B. subtilis) + 0.0004375 Isoheptadecanoylcardiolipin (B. subtilis) + 0.001028 Anteisoheptadecanoylcardiolipin (B. subtilis) + 0.001192 Isopentadecanoylcardiolipin (B. subtilis) + 0.002019 Anteisopentadecanoylcardiolipin (B. subtilis) + 0.0002781 Isohexadecanoylcardiolipin (B. subtilis) <=> Lipid composition of B. subtilis (rxn10201)
- ATP + L-Lysine + Dianteisoheptadecanoylphosphatidylglycerol <=> PPi + AMP + Anteisoheptadecanoyllysylphophatidylglycerol (rxn10329)
- 2 Dianteisoheptadecanoylphosphatidylglycerol <=> Glycerol + Anteisoheptadecanoylcardiolipin (B. subtilis) (rxn10338)
- 6.06e-05 phosphatidylethanolamine ditetradecanoyl + 5.57e-05 phosphatidylethanolamine dihexadecanoyl + 5.15e-05 phosphatidylethanolamine dioctadecanoyl + 5.78e-05 Phosphatidylglycerol ditetradecanoyl + 5.33e-05 Phosphatidylglycerol dihexadecanoyl + 4.95e-05 Phosphatidylglycerol dioctadecanoyl + 5.35e-05 Diisoheptadecanoylphosphatidylethanolamine + 5.35e-05 Dianteisoheptadecanoylphosphatidylethanolamine + 6.06e-05 Diisotetradecanoylphosphatidylethanolamine + 5.8e-05 Diisopentadecanoylphosphatidylethanolamine + 5.8e-05 Dianteisopentadecanoylphosphatidylethanolamine + 5.57e-05 Diisohexadecanoylphosphatidylethanolamine + 5.14e-05 Diisoheptadecanoylphosphatidylglycerol + 5.14e-05 Dianteisoheptadecanoylphosphatidylglycerol + 5.78e-05 Diisotetradecanoylphosphatidylglycerol + 5.55e-05 Diisopentadecanoylphosphatidylglycerol + 5.55e-05 Dianteisopentadecanoylphosphatidylglycerol + 5.33e-05 Diisohexadecanoylphosphatidylglycerol + 2.85e-05 Palmitoylcardiolipin (B. subtilis) + 3.11e-05 Myristoylcardiolipin (B. subtilis) + 2.63e-05 Stearoylcardiolipin (B. subtilis) + 2.74e-05 Isoheptadecanoylcardiolipin (B. subtilis) + 2.74e-05 Anteisoheptadecanoylcardiolipin (B. subtilis) + 2.97e-05 Isopentadecanoylcardiolipin (B. subtilis) + 2.97e-05 Anteisopentadecanoylcardiolipin (B. subtilis) + 2.85e-05 Isohexadecanoylcardiolipin (B. subtilis) <=> Generic lipid content (rxn11921)
- 0.0006676 Dianteisoheptadecanoylphosphatidylglycerol + 0.0007215 Dianteisopentadecanoylphosphatidylglycerol <=> Anteisobranched phosphatidylglycerol (rxn12470)
- 0.0115188 Phosphatidylglycerol ditetradecanoyl + 0.0466491 Phosphatidylglycerol dihexadecanoyl + 0.0158583 Phosphatidylglycerol dioctadecanoyl + 0.0176025 Triglucosyl-1,2 dipalmitoylglycerol + 0.00423439 Triglucosyl-1,2 dimyristoylglycerol + 0.00612218 Triglucosyl-1,2 distearoylglycerol + 0.0130731 Triglucosyl-1,2 diisoheptadecanoylglycerol + 0.0307221 Triglucosyl-1,2 dianteisoheptadecanoylglycerol + 0.00202523 Triglucosyl-1,2 diisotetradecanoylglycerol + 0.0345623 Triglucosyl-1,2 diisopentadecanoylglycerol + 0.0585539 Triglucosyl-1,2 dianteisopentadecanoylglycerol + 0.00819188 Triglucosyl-1,2 diisohexadecanoylglycerol + 0.0342389 Diisoheptadecanoylphosphatidylglycerol + 0.0804838 Dianteisoheptadecanoylphosphatidylglycerol + 0.00550976 Diisotetradecanoylphosphatidylglycerol + 0.0927524 Diisopentadecanoylphosphatidylglycerol + 0.157168 Dianteisopentadecanoylphosphatidylglycerol + 0.0217076 Diisohexadecanoylphosphatidylglycerol + 0.0292466 Diglucosyl-1,2 dipalmitoylglycerol + 0.00710852 Diglucosyl-1,2 dimyristoylglycerol + 0.0100837 Diglucosyl-1,2 distearoylglycerol + 0.0216267 Diglucosyl-1,2 diisoheptadecanoylglycerol + 0.0508329 Diglucosyl-1,2 dianteisoheptadecanoylglycerol + 0.00339964 Diglucosyl-1,2 diisotetradecanoylglycerol + 0.057705 Diglucosyl-1,2 diisopentadecanoylglycerol + 0.0977851 Diglucosyl-1,2 dianteisopentadecanoylglycerol + 0.0136127 Diglucosyl-1,2 diisohexadecanoylglycerol + 0.0226171 Monoglucosyl-1,2 dipalmitoylglycerol + 0.00557848 Monoglucosyl-1,2 dimyristoylglycerol + 0.00769467 Monoglucosyl-1,2 distearoylglycerol + 0.0166061 Monoglucosyl-1,2 diisoheptadecanoylglycerol + 0.0390292 Monoglucosyl-1,2 dianteisoheptadecanoylglycerol + 0.00266797 Monoglucosyl-1,2 diisotetradecanoylglycerol + 0.0449513 Monoglucosyl-1,2 diisopentadecanoylglycerol + 0.0761584 Monoglucosyl-1,2 dianteisopentadecanoylglycerol + 0.0105264 Monoglucosyl-1,2 diisohexadecanoylglycerol + 0.00575028 Palmitoyllysylphophatidylglycerol + 0.00140149 Myristoyllysylphophatidylglycerol + 0.00197612 Stearoyllysylphophatidylglycerol + 0.0042445 Isoheptadecanoyllysylphophatidylglycerol + 0.00997457 Anteisoheptadecanoyllysylphophatidylglycerol + 0.000670226 Isotetradecanoyllysylphophatidylglycerol + 0.0113611 Isopentadecanoyllysylphophatidylglycerol + 0.0192478 Anteisopentadecanoyllysylphophatidylglycerol + 0.00267606 Isohexadecanoyllysylphophatidylglycerol + 0.00120806 Palmitoylcardiolipin (B. subtilis) + 0.000299945 Myristoylcardiolipin (B. subtilis) + 0.000408685 Stearoylcardiolipin (B. subtilis) + 0.00088427 Isoheptadecanoylcardiolipin (B. subtilis) + 0.00207778 Anteisoheptadecanoylcardiolipin (B. subtilis) + 0.00240926 Isopentadecanoylcardiolipin (B. subtilis) + 0.00408078 Anteisopentadecanoylcardiolipin (B. subtilis) + 0.000562093 Isohexadecanoylcardiolipin (B. subtilis) <=> Lipid composition of B. subtilis (rxn13568)